Possible Homo sapiens genes, matched automatically to the figure's text: MAPK8, MAPK9, MAPK10, CUX1, HCLS1, TCF3, TNFRSF1B, KHSRP, PSIP1, SIGLEC7, NGFR, RHOA, NFKB1

Caption: ProBDNF/p75NTR signaling pathway. Intracellular signaling cascade activated by pro-BDNF heterodimer interaction with p75NTR and sortilin receptors. Formation of the proBDNF/p75NTR/sortilin binding complex triggers signaling pathways associated with JNK, RhoA, and NF-κB.
Paper: Effect of acupuncture on BDNF signaling pathways in several nervous system diseases. Chenxin Miao, et al. Front Neurol. 2023;14:1248348. PMC10536971, F3
Pathway figure: Effect of acupuncture on BDNF signaling pathways in several nervous system diseases
